A lipid-related gene of Macaca mulatta (LIPID MAPS Proteome Database).

KEGG pathways: Glycosphingolipid biosynthesis - globo series; Glycosphingolipid biosynthesis - lacto and neolacto series; Glycosphingolipid biosynthesis, lacto-series, LacCer => Lc4Cer; Metabolic pathways
GO function: galactosyltransferase activity (IEA)
GO process: protein glycosylation (IEA)
GO component: endoplasmic reticulum (IEA); Golgi apparatus (IEA); integral component of membrane (IEA)
Domains: Glycosyl transferase, family 31

This is B3GALT5, UDP-Gal:betaGlcNAc beta 1,3-galactosyltransferase, polypeptide 5 (Macaca mulatta).